Functional roles, each with the reactions it catalyses.

Pyruvate,phosphate dikinase (EC 2.7.9.1)
  ATP + Phosphate + Pyruvate <=> PPi + AMP + Phosphoenolpyruvate + H+ (rxn00151)
DNA primase (EC 2.7.7.-)
  (nothing) <=> DNA replication (rxn13783)
RNA polymerase sigma factor RpoD
  (nothing) <=> RNA transcription (rxn13784)

Name of this SEED subsystem: SA hypothetical
Class: Experimental Subsystems